Pathway figure: HERC Ubiquitin Ligases in Cancer
Paper: HERC Ubiquitin Ligases in Cancer. Joan Sala-Gaston, et al. Cancers (Basel). 2020 Jun;12(6):1653. PMC7352365, F4
Candidate Homo sapiens genes, from OCR of the figure and alias matching: HRAS, KRAS, NRAS, ARAF, BRAF, RAF1, HERC1, MAP2K1, MAP2K2, MAPK3, MAPK1, MAP2K3, MAPK14, MAPK11, MAPK13, MAPK12

Caption: Regulation of MAPK signaling pathways by HERC1: (A) HERC1 polyubiquitylates C-RAF with a lysine 48-linked chain that causes its degradation by the proteasome and downregulates ERK activity; (B) in the absence of HERC1, the levels of C-RAF increase and upregulate the RAF/MEK/ERK signaling pathway. The levels of MKK3 also increase, which in turn phosphorylates and activates p38. In summary, therefore, the absence of HERC1 may enhance cell responses regulated by these MAPKs, including the migration, differentiation, growth, proliferation, and survival of cells.
